# LexA regulon

Organism: Ruminococcus gnavus ATCC 29149
Source: RegPrecise 3
Regulator type: Transcription factor
Regulation mode: repressor
Size: 8 genes in 5 operons
Method: comparative genomics reconstruction; positions are relative to the first gene's start codon

Regulated operons:
Operon lexA
  Site: CCAAACAAATGTTTGA at -83 (score 5.1)
  lexA (RUMGNA_01924): SOS-response repressor and protease LexA (EC 3.4.21.88)
Operon recA-recX
  Site: GCGAACAACTGTTCGG at -37 (score 4.8)
  recA (RUMGNA_01745): Recombination protein A
  recX (RUMGNA_01746): regulatory protein RecX
Operon umuC-BACPEC_01776
  Site: GCAAACATACTTTCGA at -75 (score 4.5)
  umuC (RUMGNA_00081): DNA polymerase V involved in DNA-repair
  BACPEC_01776 (RUMGNA_00080): hypothetical protein
Operon COG4277-BACPEC_02112
  Sites: GCAAACATATGTTCTG at -62 (score 5); AAGAACATATGTTCTG at -30 (score 5.2)
  COG4277 (RUMGNA_00361): Predicted DNA-binding protein with the Helix-hairpin-helix motif
  BACPEC_02112 (RUMGNA_00360): Uracil-DNA glycosylase, family 1
Operon PF01476
  Sites: ACAAACATACGTTCTG at -89 (score 5); AAGAACGTATGTTCTT at -51 (score 5.1)
  PF01476 (RUMGNA_01921): Peptidoglycan-binding lysin domain

Biological process: SOS response
Effector: DNA damage
Regulator family: LexA
Regulator locus tag: RUMGNA_01924
Regulog: LexA - Clostridia-3
